IOC2 (SGD:S000004085)
GO-CAM causal activity model. Organism: Saccharomyces cerevisiae S288C.

Annotated activities:
- IOC2 acts in chromatin remodeling [physical interaction: PMID 12482963]
- IOC2 has protein binding; input ISW1 [physical interaction: PMID 12482963]
Other statements:
- IOC2 (contributes to ATP hydrolysis activity) [direct assay: PMID 12482963]
- IOC2 (contributes to DNA binding) [direct assay: PMID 12482963]
- IOC2 (contributes to nucleosome binding) [direct assay: PMID 12482963]
- IOC2 (part of Isw1b complex) [direct assay: PMID 12482963]